Ortholog: O-antigen polymerase
KEGG ortholog K13009
Symbol: wzy
EC: 2.4.99.27

Functional classification:
KEGG Orthology (KO) > Brite Hierarchies > Protein families: metabolism > Lipopolysaccharide biosynthesis proteins
Enzymes > 2. Transferases > 2.4  Glycosyltransferases > 2.4.99  Transferring other glycosyl groups > 2.4.99.27  O-antigen polymerase Wzy
Lipopolysaccharide biosynthesis proteins > O-antigen repeat unit

Cross-references:
COG: COG3307
GO: 0008755

References:
Prior JL et al. Characterization of the O antigen gene cluster and structural analysis of the O antigen of Francisella tularensis subsp. tularensis. J Med Microbiol 52:845-851 (2003) doi:10.1099/jmm.0.05184-0
Kim TH et al. Characterization of the O-antigen polymerase (Wzy) of Francisella tularensis. J Biol Chem 285:27839-49 (2010) doi:10.1074/jbc.M110.143859
